Complement activation and effector functions
The complement cascade: Yin–Yang in neuroinflammation – neuro–protection and –degeneration. Jessy John Alexander, et al. J Neurochem. ;107(5):1169-1187. PMC4038542, F1

Model of complement activation and effector functions. Activation of the complement cascade is initiated by either the classical, lectin, or alternative pathway, but all result in the effector functions of surface opsonization [C3b deposits on the pathogen (yellow) signaling engulfment by a phagocyte], leukocyte recruitment (C3a and C5a), and pathogen lysis by formation and insertion of the C5b-9 complex in membranes (MAC, membrane attack complex) [Permission obtained from Elsevier, ()].

Possible Homo sapiens genes, matched automatically to the figure's text: C4B, C5, C7, C6, C9
